Organism: Listeria monocytogenes serotype 4b (strain CLIP80459)

Sub-pathway: 1-deoxy-D-xylulose 5-phosphate from D-glyceraldehyde 3-phosphate and pyruvate
Step 1 of 1: 1-deoxy-D-xylulose-5-phosphate synthase, gene dxs (Lm4b_01374), UniProt C1L2S1, EC 2.2.1.7
  D-glyceraldehyde 3-phosphate + pyruvate + H(+) = 1-deoxy-D-xylulose 5-phosphate + CO2 [RHEA:12605]
  Cofactors: Mg(2+), thiamine diphosphate
  Function: Catalyzes the acyloin condensation reaction between C atoms 2 and 3 of pyruvate and glyceraldehyde 3-phosphate to yield 1-deoxy-D-xylulose-5-phosphate (DXP).
  Evidence for the pathway: by sequence model

Pathway: 1-deoxy-D-xylulose 5-phosphate biosynthesis (metabolic intermediate biosynthesis) in Listeria monocytogenes serotype 4b (strain CLIP80459).
